SCGB2A1 (secretoglobin, family 2A, member 1)
Signalling relations curated in SPIKE. Organism: Homo sapiens.

Upstream: NFIA regulates (effect not stated) SCGB2A1 by transcription regulation [Xiao 2005, PMID 16020486]